Organism: Xanthomonas oryzae pv. oryzae (strain PXO99A)

Member: 7-cyano-7-deazaguanine synthase, gene queC (PXO_01572), UniProt B2STI7, EC 6.3.4.20
  7-carboxy-7-carbaguanine + NH4(+) + 2 ATP => 7-cyano-7-carbaguanine + 2 AMP + 2 diphosphate + 2 H(+) [RHEA:27982]
  7-carboxy-7-carbaguanine + ATP + H(+) => 7-carboxyadenylyl-7-carbaguanine + diphosphate [RHEA:85175]
  7-carboxyadenylyl-7-carbaguanine + NH4(+) => 7-amido-7-carbaguanine + AMP + 2 H(+) [RHEA:85179]
  7-amido-7-carbaguanine + ATP => 7-iminomethyladenylyl-7-carbaguanine + diphosphate [RHEA:85183]
  7-iminomethyladenylyl-7-carbaguanine => 7-cyano-7-carbaguanine + AMP + H(+) [RHEA:85187]
  Cofactors: Zn(2+)
  Evidence for the pathway: by sequence model

Pathway: 7-cyano-7-deazaguanine biosynthesis (purine metabolism) in Xanthomonas oryzae pv. oryzae (strain PXO99A).
